Aqp11 (MGI:MGI:1913583)
GO-CAM causal activity model. Organism: Mus musculus.

Annotated activities:
- Aqp11 acts causally upstream of or within kidney development [PMID 16107722]
- Aqp11 acts causally upstream of or within proximal tubule development (results in development of renal proximal tubule) [PMID 18701606]
- Aqp11 acts causally upstream of or within water transport [PMID 17178102]
- Aqp11 acts causally upstream of or within endosomal lumen acidification [PMID 16107722]
- Aqp11 has water channel activity [PMID 17178102]
Other statements:
- Aqp11 (located in cytoplasm) [PMID 16107722]
- Aqp11 (located in endoplasmic reticulum) [PMID 16107722]
- Aqp11 (located in not plasma membrane) [PMID 16107722]